# DVU0309 regulon

Organism: Desulfovibrio desulfuricans G20
Source: RegPrecise 3
Regulator type: Transcription factor
Size: 2 genes in 2 operons
Method: comparative genomics reconstruction; positions are relative to the first gene's start codon

Regulated operons:
Operon COG4125
  Sites: TCTATCACAAAATTAGATAGA at -246 (score 5.7); ACCCTCACTCAATGTGATAGT at -213 (score 4.4)
  COG4125 (Dde_0348): membrane protein, putative
Operon Dde_0349
  Sites: ACTATCACATTGAGTGAGGGT at -67 (score 4.4); TCTATCTAATTTTGTGATAGA at -34 (score 5.7)
  Dde_0349: transcriptional regulator, LysR family

Regulator family: LysR
Regulator locus tag: Dde_0349
Regulog: DVU0309 - Desulfovibrionales
